cordon-bleu protein-like 1
KEGG ortholog K24046
Symbol: COBLL1

Functional classification:
* KEGG Orthology (KO) > Brite Hierarchies > Protein families: signaling and cellular processes > Domain-containing proteins not elsewhere classified
* Domain-containing proteins not elsewhere classified > EVH1 / WASP  homology  (WH) domain-containing proteins > WH2 domain-containing proteins

Genes in model organisms:
* Homo sapiens (human): COBLL1
* Mus musculus (house mouse): Cobll1
* Rattus norvegicus (rat): Cobll1
* Danio rerio (zebrafish): cobll1b, cobll1a

References:
* Mancina RM et al. The COBLL1 C allele is associated with lower serum insulin levels and lower insulin resistance in overweight and obese children. Diabetes Metab Res Rev 29:413-6 (2013) PMID:23463496
